# interferon gamma receptor 2
KEGG ortholog K05133
Symbol: IFNGR2

## Pathways
Cytokine-cytokine receptor interaction (map04060)
HIF-1 signaling pathway (map04066)
Necroptosis (map04217)
Osteoclast differentiation (map04380)
JAK-STAT signaling pathway (map04630)
Natural killer cell mediated cytotoxicity (map04650)
Th1 and Th2 cell differentiation (map04658)
Th17 cell differentiation (map04659)
Leishmaniasis (map05140)
Chagas disease (map05142)
Toxoplasmosis (map05145)
Tuberculosis (map05152)
Influenza A (map05164)
Herpes simplex virus 1 infection (map05168)
Pathways in cancer (map05200)
PD-L1 expression and PD-1 checkpoint pathway in cancer (map05235)
Inflammatory bowel disease (map05321)

## Diseases
IFN-gamma/IL-12 axis (H00089)
Tuberculosis (H00342)

## Functional classification
KEGG Orthology (KO) > Brite Hierarchies > Protein families: signaling and cellular processes > Cytokine receptors
Cytokine receptors > Interleukin receptor families > IFN receptor family

## Genes in model organisms
Homo sapiens (human): IFNGR2
Mus musculus (house mouse): Ifngr2
Rattus norvegicus (rat): Ifngr2

## Cross-references
GO: 0004906

## References
Soh J et al. Identification and sequence of an accessory factor required for activation of the human interferon gamma receptor. Cell 76:793-802 (1994) PMID:8124716
Bernabei P et al. Regulation of interferon-gamma receptor (INF-gammaR) chains: a peculiar way to rule the life and death of human lymphocytes. Eur Cytokine Netw 12:6-14 (2001)
